GMP reductase (guaC, b0104, UniProt P60560); also called Guanosine 5'-monophosphate oxidoreductase, Guanosine monophosphate reductase

Organism: Escherichia coli K-12 MG1655
EC: 1.7.1.7
General function: Involved in catalytic activity
Specific function: Catalyzes the irreversible NADPH-dependent deamination of GMP to IMP. It functions in the conversion of nucleobase, nucleoside and nucleotide derivatives of G to A nucleotides, and in maintaining the intracellular balance of A and G nucleotides

Metabolites
Ammonia; Ammonium; Guanosine monophosphate; Hydrogen ion; Inosinic acid; NADP; NADPH

Gene Ontology
Function: catalytic activity; GMP reductase activity; oxidoreductase activity; oxidoreductase activity, acting on NADH or NADPH; oxidoreductase activity, acting on NADH or NADPH, nitrogenous group as acceptor
Process: cellular nitrogen compound metabolic process; metabolic process; nitrogen compound metabolic process; nucleobase, nucleoside and nucleotide metabolic process; nucleobase, nucleoside, nucleotide and nucleic acid metabolic process; nucleoside phosphate metabolic process; nucleotide metabolic process; oxidation reduction

References
PMID 2904262, PMID 9278503, PMID 8202364, PMID 16738553, PMID 9298646, PMID 7959070